alpha-L-2OAcRha-(1->2)-alpha-D-Man-(1->2)-alpha-D-Man-(1->3)-alpha-D-Gal-di-trans,octa-cis-undecaprenyl diphosphate (cpd39341) in ModelSEED biochemistry

formula C81H132O27P2, charge -2; SMILES CC(=O)O[C@H]1[C@H](O[C@@H]2[C@@H](O[C@@H]3[C@@H](O[C@H]4[C@@H](O)[C@@H](CO)O[C@H](OP(=O)([O-])OP(=O)([O-])OC/C=C(/C)CC/C=C(/C)CC/C=C(/C)CC/C=C(/C)CC/C=C(/C)CC/C=C(/C)CC/C=C(/C)CC/C=C(/C)CC/C=C(\C)CC/C=C(\C)CCC=C(C)C)[C@@H]4O)O[C@H](CO)[C@@H](O)[C@@H]3O)O[C@H](CO)[C@@H](O)[C@@H]2O)O[C@@H](C)[C@H](O)[C@H]1O; InChIKey VMZHJYXTZIBKAT-PHNFHCGCSA-L

Synonyms: 2-O-acetyl-alpha-L-rhamnopyranosyl-(1->2)-alpha-D-mannopyranosyl-(1->2)-alpha-D-mannopyranosyl-(1->3)-alpha-D-galactopyranosyl-ditrans,octacis-undecaprenyl diphosphate; 2-O-acetyl-alpha-L-rhamnosyl-(1->2)-alpha-D-mannopyranosyl-(1->2)-alpha-D-mannopyranosyl-(1->3)-alpha-D-galactopyranosyl-diphospholipid; 2-O-acetyl-alpha-L-rhamnosyl-(1->2)-alpha-D-mannopyranosyl-(1->2)-alpha-D-mannopyranosyl-(1->3)-alpha-D-galactopyranosyl-diphosphoundecaprenol; alpha-L-Rha2OAc-(1->2)-alpha-D-Man-(1->2)-alpha-D-Man-(1->3)-alpha-D-Gal-PP-Und

MetaCyc CPD-23751; ChEBI 167582

Formed in:
- Acetyl-CoA + alpha-L-Rha-(1->2)-alpha-D-Man-(1->2)-alpha-D-Man-(1->3)-alpha-D-Gal-di-trans,octa-cis-undecaprenyl diphosphate <=> CoA + alpha-L-2OAcRha-(1->2)-alpha-D-Man-(1->2)-alpha-D-Man-(1->3)-alpha-D-Gal-di-trans,octa-cis-undecaprenyl diphosphate (rxn56206)
Consumed in:
- CDP-abequose + alpha-L-2OAcRha-(1->2)-alpha-D-Man-(1->2)-alpha-D-Man-(1->3)-alpha-D-Gal-di-trans,octa-cis-undecaprenyl diphosphate <=> H+ + CDP + alpha-D-Abe-(1->3)-alpha-L-Rha2OAc-(1->2)-alpha-D-Man-(1->2)-alpha-D-Man-(1->3)-alpha-D-Gal-di-trans,octa-cis-undecaprenyl diphosphate (rxn56211)